Phase separation in Cancer: From the Impacts and Mechanisms to Treatment potentials
Phase separation in Cancer: From the Impacts and Mechanisms to Treatment potentials. Qiu Peng, et al. Int J Biol Sci. 2022;18(13):5103-5122. PMC9379413, F3

Role of LLPS in oncogenic signaling. (A). In Wnt/β-catenin signaling pathway, Axin, and APC assemble into a destruction complex condensate that recruits other members such as GSK3 and CKI. β-catenin accumulates and is transported to the nucleus, where it may localize to condensates at super-enhancers to activate the expression of target genes. (B). YAP/TAZ condensates co-localize with TEAD and recruit RNA Pol II to promote the expression of downstream target gene. (C). TGF-β promotes the expression of DACT1, which through LLPS is required for compartmentalising hundreds of proteins including CK2.

Automatic matches of the figure's words to Homo sapiens gene names (unchecked): CTNNB1, APC, MED1, BRD4, LATS1, GRB2, MST1, DACT1
Automatic matches of the figure's words to Mus musculus gene names (unchecked): wn, Ctnnb1, Apc, Bc1, Med1, Brd4, Lats1, Grb2, Kap, Mst1, Dact1
